Reaction: (11Z, 13E)-icosa-11,13-dienoate + NADPH = Eicosanal + NADP(+) + H2O
Not balanced or not checked.
Compounds:
- (11Z, 13E)-icosa-11,13-dienoate (MNXM30428; metacycM:CPD-9843), C20H35O2, charge -1, SMILES CCCCCC/C=C/C=C\CCCCCCCCCC(=O)[O-]
- NADPH (MNXM738702; chebi:57783), C21H26N7O17P3, charge -4, SMILES NC(=O)C1=CN([C@@H]2O[C@H](COP(=O)([O-])OP(=O)([O-])OC[C@H]3O[C@@H](N4C=NC5=C4N=CN=C5N)[C@H](OP(=O)([O-])[O-])[C@@H]3O)[C@@H](O)[C@H]2O)C=CC1
- Eicosanal (MNXM51868; chebi:196292), C20H40O, charge 0, SMILES CCCCCCCCCCCCCCCCCCCC=O
- NADP(+) (MNXM5; chebi:58349), C21H25N7O17P3, charge -3, SMILES NC(=O)C1=CC=C[N+]([C@@H]2O[C@H](COP(=O)([O-])OP(=O)([O-])OC[C@H]3O[C@@H](N4C=NC5=C4N=CN=C5N)[C@H](OP(=O)([O-])[O-])[C@@H]3O)[C@@H](O)[C@H]2O)=C1
- H2O (WATER; mnx:WATER), H2O, charge 0, SMILES [H]O[H]

The same reaction in each source database:
- ModelSEED: H2O + NADP + eicosanal = NADPH + 6 H+ + (11Z,13E)-eicosadienoate

Names: aldehyde dehydrogenase [NAD(P)+]; ALDEHYDE-DEHYDROGENASE-NADORNOP+-RXN.c.metaexp.CPD-7882_CPD-9843_NADP_NADPH; ALDH; aldehyde:NAD(P)+ oxidoreductase; aldehyde dehydrogenase [NAD(P)(+)]
EC numbers: 1.2.1.5 (aldehyde dehydrogenase [NAD(P)(+)])
Source identifiers: ModelSEED rxn36552
MetaNetX MNXR181864
